# Synaptotagmin-7 (gene SYT7, UniProt Q62747, HMDBP13581); also called Protein Syt7, Synaptotagmin VII, SytVII

Organism: Rattus norvegicus
Specific function: Ca(2+) sensor involved in Ca(2+)-dependent exocytosis of secretory and synaptic vesicles through Ca(2+) and phospholipid binding to the C2 domain (PubMed:11395007, PubMed:10725327, PubMed:11511344). Ca(2+) induces binding of the C2-domains to phospholipid membranes and to assembled SNARE-complexes; both actions contribute to triggering exocytosis (PubMed:11395007). SYT7 binds Ca(2+) with high affinity and slow kinetics compared to other synaptotagmins (By similarity). Involved in Ca(2+)-triggered lysosomal exocytosis, a major component of the plasma membrane repair (PubMed:10725327, PubMed:11511344). Ca(2+)-regulated delivery of lysosomal membranes to the cell surface is also involved in the phagocytic uptake of particles by macrophages. Ca(2+)-triggered lysosomal exocytosis also plays a role in bone remodeling by regulating secretory pathways in osteoclasts and osteoblasts. Involved in cholesterol transport from lysosome to peroxisome by promoting membrane contacts between lysosomes and peroxisomes: probably acts by promoting vesicle fusion by binding phosphatidylinositol-4,5-bisphosphate on peroxisomal membranes. Acts as a key mediator of synaptic facilitation, a process also named short-term synaptic potentiation: synaptic facilitation takes place at synapses with a low initial release probability and is caused by influx of Ca(2+) into the axon terminal after spike generation, increasing the release probability of neurotransmitters. Probably mediates synaptic facilitation by directly increasing the probability of release. May also contribute to synaptic facilitation by regulating synaptic vesicle replenishment, a process required to ensure that synaptic vesicles are ready for the arrival of the next action potential: SYT7 is required for synaptic vesicle replenishment by acting as a sensor for Ca(2+) and by forming a complex with calmodulin. Also acts as a regulator of Ca(2+)-dependent insulin and glucagon secretion in beta-cells. Triggers exocytosis by promoting fusion pore opening and fusion pore expansion in chromaffin cells (By similarity). Also regulates the secretion of some non-synaptic secretory granules of specialized cells (PubMed:15456748).
Domains: C2 (PF00168)

## Associated metabolites
Glucagon

## Gene Ontology
Biological process: calcium ion regulated lysosome exocytosis; regulation of glucagon secretion; phagosome-lysosome fusion; regulation of insulin secretion; regulation of synaptic vesicle endocytosis; calcium ion-dependent exocytosis; vesicle-mediated transport; phagocytosis; short-term synaptic potentiation; positive regulation of calcium ion-dependent exocytosis; detection of calcium ion; cellular response to calcium ion; vesicle-mediated cholesterol transport; synaptic vesicle recycling; regulation of phagocytosis; regulation of calcium ion-dependent exocytosis; regulation of bone remodeling; calcium ion-regulated exocytosis of neurotransmitter; regulation of dopamine secretion; calcium-dependent activation of synaptic vesicle fusion; plasma membrane repair
Cellular component: GABA-ergic synapse; exocytic vesicle; cytosol; early phagosome; integral component of presynaptic membrane; hippocampal mossy fiber to CA3 synapse; dense core granule; peroxisome; dendrite; presynaptic membrane; peroxisomal membrane; neuronal cell body; glutamatergic synapse; lysosome; lysosomal membrane; axon terminus; synaptic vesicle; terminal button; synaptic vesicle membrane; phagocytic vesicle membrane; plasma membrane
Molecular function: syntaxin binding; calmodulin binding; calcium ion binding; phosphatidylserine binding; clathrin binding; SNARE binding; calcium-dependent phospholipid binding; phosphatidylinositol-4,5-bisphosphate binding

## References
PMID 15057822, PMID 22673903, PMID 12071850, PMID 11395007, PMID 7791877, PMID 10725327, PMID 11511344, PMID 11823420, PMID 15456748, PMID 17190793, PMID 18508778